Organism: Homo sapiens
Source: OmniPath curated transcription factor targets

Targets, with the resources that list them (6):
- ACTA1 (actin alpha 1, skeletal muscle): DoRothEA, ORegAnno, PAZAR; PMID 15933209
- MYH6 (myosin heavy chain 6): DoRothEA, ORegAnno, PAZAR; PMID 15933209
- NPPB (natriuretic peptide B): CollecTRI, DoRothEA, SIGNOR, TRRUST; PMID 15837525
- ALB (albumin): CollecTRI, DoRothEA, ExTRI, TRRUST; PMID 8617210
- MYH7 (myosin heavy chain 7): CollecTRI, DoRothEA, ExTRI, ORegAnno, PAZAR; PMID 23852730, 15933209
- DBP (D-box binding PAR bZIP transcription factor): ARACNe-GTEx, CollecTRI, DoRothEA, TRRUST; PMID 8617210

Transcription factor: TEF (TEF transcription factor, PAR bZIP family member)
